MNXR194002: reaction in the MetaNetX namespace

Reaction: 7-cyano-7-carbaguanine [side 1] = 7-cyano-7-carbaguanine [side 2]
Mass and charge balanced. Transport between compartments.
Compounds:
- 7-cyano-7-carbaguanine (MNXM732649; chebi:45075), C7H5N5O, charge 0, SMILES N#CC1=CNC2=C1C(=O)NC(N)=N2

The same reaction in each source database:
- MetaCyc TRANS-RXN-412: preQ0 [outside] => preQ0 [inside]
